SUGP1 (SURP and G patch domain containing 1)
Signalling relations curated in SPIKE. Organism: Homo sapiens.

Member of: Spliceosomal E Complex (complex); Spliceosomal active C complex with lariat containi (complex)
Interacts with: U2AF2 (IP) [PMID 16713569]; SF3A2 [PMID 17332742]